Reaction: H+ + NADPH + 20alpha-Isocorticosterone <-> Unknown + NADP+ (SABIO-RK)

Homo sapiens: aldehyde reductase (EC 1.1.1.21), AKR1B1 (P15121). Source: Purification and characterization of human-brain aldose reductase (PMID 6814912).
  20alpha-Isocorticosterone + NADPH + H+ => NADP+ + Unknown; tissue brain; rate law Michaelis-Menten; pH 7, 25 °C; concentration(NADPH) 8e-05 M, kcat 0.64 s^-1, Km(20alpha-Isocorticosterone) 0 to 1e-06 M